Rapamycin Ameliorates Inflammation and Fibrosis in the Early Phase of Cirrhotic Portal Hypertension in Rats through Inhibition of mTORC1 but Not mTORC2
Rapamycin Ameliorates Inflammation and Fibrosis in the Early Phase of Cirrhotic Portal Hypertension in Rats through Inhibition of mTORC1 but Not mTORC2. Weijie Wang, et al. PLoS One. 2014;9(1):e83908. PMC3880276, Figure 9

Rapamycin bound to FKBP12 mainly blocked the activity of mTORC1.

Automatic matches of the figure's words to Homo sapiens gene names (unchecked): PRR5, DEPTOR, PDK1, TSC2, ATG13
